Pathway figure: Common, low-frequency, rare, and ultra-rare coding variants contribute to COVID-19 severity
Paper: Common, low-frequency, rare, and ultra-rare coding variants contribute to COVID-19 severity. Chiara Fallerini, et al. Hum Genet. 2022;141(1):147-173. PMC8661833, F2
Candidate Homo sapiens genes, from OCR of the figure and alias matching: AR, IMPACT, ACE, GLA, GPC4, RAX2, TLR3, SELP
Candidate Mus musculus genes, from OCR of the figure and alias matching: Ar, am, Impact, Ace, sar, Ad, ac, Gla, Gpc4, Tlr3, Selp

Caption: Biological impact of ultra-rare, rare, low-frequency, and common features. Examples of ultra-rare (A), rare (B), low-frequency (C), and common (D) features are illustrated in panel A–D. The complete list of features is presented in Supplementary Tables 3–6. = contributing to COVID-19 severity; = contributing to COVID-19 mildness. Pink faces = contributing to females only; blue faces = contributing to males only; pink/blue faces = contribution in both sexes. In parentheses: AD = autosomal dominant inheritance; AR = autosomal recessive inheritance; XL = X-linked recessive inheritance. A Ultra-rare mutations in the RNA sensor TLR7, TLR3, and TICAM1 (encoding TRIF protein), already reported associated with XL, AR and AD inheritance (Zhang et al. ; Van der Made et al. ; Fallerini et al. ; Solanich et al. ) impair interferon (IFNs) production in innate immune system cells. Mutations in TLR8, as well as of the signal transducer IRAK1 also impair interferon production. The specific location of TLR7/8 and IRAK1 (on the X chromosome) as well as X-inactivation escaping are responsible for opposite effects in males and females. Mutation in RNASEL impair the antiviral effect of the gene. In lung epithelial cells, ACE2 ultra-rare variants (on the X chromosome) exert protective effects (probably) due to lowering virus entrance, while ultra-rare variants in ADAM17 (might) reduce the shedding of ACE2 and induce a severe outcome. The same is true for CFTR and SCNN1A (encoding ENaCA protein and involved in a CFTR-related physiological pathway), and the lipid transporter ABCA3 (Baldassarri et al. ).Mutations of ADAMTS13 in vessels reduce the cleavage of the multimeric von Willebrand Factor (VWF), leading to thrombosis; B) Rare variants of the estrogen regulated TLR5 are associated with severity in females. Rare variants of the CFTR-related SLC26A9 are associated with severity in both sexes. This ion transporter has three discrete physiological modes: nCl(–)-HCO(3)(–) exchanger, Cl(–) channel, and Na(+)-anion cotransporter. Other examples of rare mutations associated with severity are the NK and T cell receptor FCRL6, IFN signal transducer IRAK2, and the actin depolymerization MICAL2; C low-frequency variants in another CFTR-related gene, SCNN1D (encoding for ENaCD protein) are associated with mildness, while rare variants in the following genes are associated with severity: cargo protein SPMA6, vesicle formation PEX1, inflammatory protein NOD2 (CARD15); D A number of coding polymorphisms, indicated with an asterisk, are in LD with genomic SNPs already associated with COVID-19 (The complete list is presented in Supplementary Table 11) (Severe Covid-19 GWAS Group (; Pairo-Castineira et al. ). In some cases, such as the case of SFTDP, the genomic SNP is the coding polymorphism itself. Of note are the genes of surfactant proteins associated with severe disease: SFTDP gene encoding for SP-D protein and SFTPA1 gene encoding for SP-A protein; the signal transducer, PPP1R15A gene encoding for GADD34 protein. OAS1 and OAS3 related to RNA clearance of RNASEL (reported in panel A as having ultra-rare mutations; included here should also be the already reported TLR3412 (Croci et al. ); the already reported SELP603 related to thrombosis (Fallerini et al. ). Note: OAS1 haplotype A = c.1039-1G>A (Wickenhagen et al. ), (p.(Gly162Ser)), (p.(Ala352Thr)), (p.(Arg361Thr)), (p.(Gly397Arg)), (p.(Thr358Profs*26)). OAS1 haplotype B = haplotype without the variant combination in haplotype A
